iMM1415: NAD Metabolism
Organism: Mus musculus
23 reactions and 15 genes.

1. NAD kinase (NADK), EC 2.7.1.23
   ATP C10H12N5O13P3 + NAD+ -> ADP C10H12N5O10P2 + H+ + NADP+  (cytosol)
   Genes: Nadk
   Rhea 18631, 18632; KEGG R00104; MetaNetX MNXR101882

2. NAD nucleosidase (NADN), EC 3.5.1.-, 3.2.2.5, 3.2.2.6
   H2O + NAD+ -> ADPribose C15H21N5O14P2 + H+ + Nicotinamide  (cytosol)
   Rhea 16304, 16302; KEGG R00102; MetaNetX MNXR101888

3. NMN synthetase (NMNS), EC 2.4.2.12
   H+ + Nicotinamide + 5-Phospho-alpha-D-ribose 1-diphosphate -> NMN C11H14N2O8P + Diphosphate  (cytosol)
   Rhea 16151, 16150; KEGG R01271; MetaNetX MNXR101911

4. Nicotinamide-nucleotide adenylyltransferase (NMNAT), EC 2.7.7.18, 2.7.7.1
   ATP C10H12N5O13P3 + H+ + NMN C11H14N2O8P <-> NAD+ + Diphosphate  (cytosol)
   Genes: Nmnat3 or Nmnat2 or Nmnat2
   Rhea 21361, 21362; KEGG R00137; MetaNetX MNXR95841

5. Nicotinamide N methyltransferase (NNMT), EC 2.1.1.1
   S-Adenosyl-L-methionine + Nicotinamide -> 1 Methylnicotinamide C7H9N2O + S-Adenosyl-L-homocysteine  (cytosol)
   Genes: Nnmt
   Rhea 23887, 23884; KEGG R01269; MetaNetX MNXR101981

6. Purine nucleoside phosphorylase (PNP), EC 2.4.2.1
   Phosphate + N Ribosylnicotinamide C11H15N2O5 <-> H+ + Nicotinamide + Alpha-D-Ribose 1-phosphate  (cytosol)
   Genes: Pnp2
   KEGG R02294; MetaNetX MNXR103048

7. Nucleotide phosphatase (NP1), EC 2.4.2.1
   H+ + Nicotinate + Alpha-D-Ribose 1-phosphate -> Nicotinate D-ribonucleoside + Phosphate  (cytosol)
   Genes: Pnp2
   KEGG R02295; MetaNetX MNXR102011

8. Nicotinate D-ribonucleotide synthase (ATP) (NICRNS), EC 2.7.1.173
   ATP C10H12N5O13P3 + Nicotinate D-ribonucleoside -> ADP C10H12N5O10P2 + H+ + Nicotinate D-ribonucleotide  (cytosol)
   Rhea 25571, 25570; KEGG R03347; MetaNetX MNXR101960

9. Nicotinate-nucleotide adenylyltransferase (NNATr_copy1), EC 2.7.7.18, 2.7.7.1
   ATP C10H12N5O13P3 + H+ + Nicotinate D-ribonucleotide -> Deamino-NAD+ + Diphosphate  (cytosol)
   Genes: Enpp1 or Enpp3 or Enpp2
   Rhea 22863, 22861; KEGG R03005; MetaNetX MNXR101978

10. Deamino-NAD+ nucleotidohydrolase (DNADDP), EC 3.6.1.22, 3.6.1.9
   Deamino-NAD+ + H2O -> AMP C10H12N5O7P + 2 H+ + Nicotinate D-ribonucleotide  (cytosol)
   Genes: Enpp1 or Enpp3 or Enpp2
   KEGG R03004; MetaNetX MNXR97624

11. Nicotinate-nucleotide adenylyltransferase (NNATr_copy2), EC 2.7.7.18, 2.7.7.1
   ATP C10H12N5O13P3 + H+ + Nicotinate D-ribonucleotide <-> Deamino-NAD+ + Diphosphate  (cytosol)
   Genes: Nmnat3 or Nmnat2 or Nmnat2
   Rhea 22863, 22861; KEGG R03005; MetaNetX MNXR101978

12. Nicotinate-mononucleotide adenylyltransferase (NADS2), EC 6.3.5.1
   ATP C10H12N5O13P3 + Deamino-NAD+ + L-Glutamine + H2O -> AMP C10H12N5O7P + L-Glutamate + H+ + NAD+ + Diphosphate  (cytosol)
   Genes: Nadsyn1
   Rhea 24385, 24384; KEGG R00257; MetaNetX MNXR97678

13. 5'-nucleotidase (NT5C), EC 3.1.3.5, 3.1.3.-
   H2O + Nicotinate D-ribonucleotide -> Nicotinate D-ribonucleoside + Phosphate  (cytosol)
   Genes: Nt5c2
   Rhea 30937, 30938; KEGG R03346; MetaNetX MNXR102027

14. NAD nucleosidase,extracellular (NADNe), EC 3.5.1.-, 3.2.2.5, 3.2.2.6
   H2O + NAD+ -> ADPribose C15H21N5O14P2 + H+ + Nicotinamide  (extracellular space)
   Genes: Cd38
   Rhea 16304, 16302; KEGG R00102; MetaNetX MNXR101888

15. NADP nucleosidase (NADPN), EC 3.2.2.6
   H2O + NADP+ -> ADPribose 2'-phosphate + H+ + Nicotinamide  (cytosol)
   MetaNetX MNXR101895

16. NADP nucleosidase,extracellular (NADPNe), EC 3.2.2.6
   H2O + NADP+ -> ADPribose 2'-phosphate + H+ + Nicotinamide  (extracellular space)
   Genes: Cd38
   MetaNetX MNXR101895

17. Nicotinamide nucleotide adenylyltransferase  mitochondrial (NMNATm), EC 2.7.7.18, 2.7.7.1
   ATP C10H12N5O13P3 + H+ + NMN C11H14N2O8P -> NAD+ + Diphosphate  (mitochondria)
   Genes: Nmnat3
   Rhea 21361, 21362; KEGG R00137; MetaNetX MNXR95841

18. Nicotinamide-nucleotide adenylyltransferase (NMNATn), EC 2.7.7.18, 2.7.7.1
   ATP C10H12N5O13P3 + H+ + NMN C11H14N2O8P -> NAD+ + Diphosphate  (nucleus)
   Genes: Nmnat1
   Rhea 21361, 21362; KEGG R00137; MetaNetX MNXR95841

19. Nicotinate nucleotide adenylyltransferase  mitochondrial (NNATm), EC 2.7.7.18, 2.7.7.1
   ATP C10H12N5O13P3 + H+ + Nicotinate D-ribonucleotide -> Deamino-NAD+ + Diphosphate  (mitochondria)
   Genes: Nmnat3
   Rhea 22863, 22861; KEGG R03005; MetaNetX MNXR101978

20. ATP:nicotinamide-nucleotide adenylyltransferase, nucleus (NNATn), EC 2.7.7.18, 2.7.7.1
   ATP C10H12N5O13P3 + H+ + Nicotinate D-ribonucleotide -> Deamino-NAD+ + Diphosphate  (nucleus)
   Genes: Nmnat1
   Rhea 22863, 22861; KEGG R03005; MetaNetX MNXR101978

21. Nicotinate-nucleotide diphosphorylase (carboxylating) (NNDPR), EC 2.4.2.19
   2 H+ + 5-Phospho-alpha-D-ribose 1-diphosphate + Quinolinate -> CO2 + Nicotinate D-ribonucleotide + Diphosphate  (cytosol)
   Genes: Qprt
   Rhea 12735, 12733; KEGG R03348; MetaNetX MNXR101980

22. Ribosylnicotinamide kinase (RNMK), EC 2.7.1.22
   ATP C10H12N5O13P3 + N Ribosylnicotinamide C11H15N2O5 -> ADP C10H12N5O10P2 + H+ + NMN C11H14N2O8P  (cytosol)
   Genes: Nmrk1
   Rhea 14018, 14017; KEGG R02324; MetaNetX MNXR104069

23. NAD(P) transhydrogenase (THD1m), EC 1.6.1.5, 1.6.1.2
   H+ [cytosol] + NADH [mitochondria] + NADP+ [mitochondria] -> H+ [mitochondria] + NAD+ [mitochondria] + NADPH [mitochondria]
   Genes: Nnt or Nnt
   Rhea 47995, 47992; MetaNetX MNXR104804 Closed in the default model.

Genes: Enpp1, Enpp3, Enpp2, Nadk, Cd38, Nadsyn1, Nmnat3, Nmnat1, Nmnat2, Qprt, Nnmt, Nt5c2, Pnp2, Nmrk1, Nnt